Reaction: D-Galactose <-> D-Galactose (SABIO-RK)

Arabidopsis thaliana: enzyme, STP2 (Q9LNV3). Source: A male gametophyte-specific monosaccharide transporter in Arabidopsis (PMID 10074716).
  - D-Galactose => D-Galactose; recombinant; pH 6, 32 °C; Km(D-Galactose) 5e-05 M
Rattus norvegicus: enzyme. Source: Transport of hexoses across the liver-cell membrane (PMID 856580).
  - D-Galactose => D-Galactose; tissue liver; 20 °C; concentration(D-Galactose) 0.3 M, Km(D-Galactose) 0.25 M, Vmax 4.167e-06 mol s^-1 g^-1